The Hippo signaling pathway in mouse preimplantation embryos
A tale of two cell-fates: role of the Hippo signaling pathway and transcription factors in early lineage formation in mouse preimplantation embryos. Challis Karasek, et al. Mol Hum Reprod. 2020 Sep;26(9):653-664. PMC7473788, F3

Schematic overview of the Hippo signaling pathway in mouse preimplantation embryos. (A) When Hippo signaling is on, angiomotin (AMOT) binds to adherens junctions and forms a complex with Neurofibromatosis 2 (NF2) and tumor suppressor kinases 1/2 (LATS1/2). This complex phosphorylates yes-associated protein/WW domain containing transcription regulator 1 (YAP/WWTR1) causing it to either undergo degradation or cytoplasmic retention. As a result, TE-specific genes are repressed. (B) When Hippo signaling is off, YAP/WWTR1 accumulates in the nucleus and interacts with TEAD4, resulting in the upregulation of TE-specific genes.

Candidate Homo sapiens genes, from OCR of the figure and alias matching: AMOT, NF2, LATS1, LATS2, YAP1, WWTR1, TEAD4, CDX2
Candidate Mus musculus genes, from OCR of the figure and alias matching: Amot, Nf2, Lats1, Lats2, Yap1, Wwtr1, Tead4, Cdx2
